Arabidopsis thaliana: enzymatic reactions outside pathways, EC 5.3

Source: AraCyc

Reactions:
- prostaglandin-H2 <=> thromboxane A2 (EC 5.3.99.5; THROMBOXANE-A-SYNTHASE-RXN)
   enzyme: thromboxane-A synthase, encoded by AT2G26170.1; evidence: computational
- prostaglandin-H2 <=> prostaglandin E2 (EC 5.3.99.3; PROSTAGLANDIN-E-SYNTHASE-RXN)
   enzyme: prostaglandin-E synthase, encoded by AT5G42150.1; evidence: computational
- 3-cis-dodecenoyl-CoA <=> trans-dodec-2-enoyl-CoA (EC 5.3.3.8; RXN-7931)
   enzyme: dodecenoyl-CoA Δ-isomerase, encoded by AIM1 (AT4G29010.1); evidence: computational
   enzyme: Δ3,Δ2-enoyl-CoA isomerase, encoded by AT3G06860.1; evidence: computational
- L-arabinopyranose <=> L-ribulose (EC 5.3.1.4; ARABISOM-RXN)
   enzyme: L-arabinose isomerase, encoded by AT3G51610.1; evidence: computational
- a 3-oxo-δ5-steroid <=> a 3-oxo-Δ4-steroid (EC 5.3.3.1; STEROID-DELTA-ISOMERASE-RXN)
   enzyme: steroid Δ-isomerase, encoded by AT1G71480.1; evidence: computational
- hexulose 6-phosphate <=> β-D-fructofuranose 6-phosphate (EC 5.3.1.27; R12-RXN)
   enzyme: 6-phospho-3-hexuloisomerase, encoded by AT5G52190.1; evidence: computational
- (5S,6S)-6-amino-5-hydroxycyclohexa-1,3-diene-1-carboxylate <=> (1R,6S)-6-amino-5-oxocyclohex-2-ene-1-carboxylate (EC 5.3.3.17; RXN-9031)
   enzyme: trans-2,3-dihydro-3-hydroxy-anthranilate isomerase, encoded by AT1G03210.2; evidence: computational
   enzyme: trans-2,3-dihydro-3-hydroxyanthranilate isomerase, encoded by AT4G02860.1, AT4G02850.1; evidence: computational
- (E) 1-propenylsulfenate <=> (Z)-propanethial S-oxide (EC 5.3.99; RXN-8911)
   enzyme: AT4G32870.1, encoded by AT4G32870.1; evidence: computational
   enzyme: AT2G25770.1, encoded by AT2G25770.1; evidence: computational
- 2-oxo-3-phenylpropanoate => enol-phenylpyruvate (EC 5.3.2.1; PHENYLPYRUVATE-TAUTOMERASE-RXN; spontaneous)
   enzyme: phenylpyruvate tautomerase, encoded by AT5G01650.2, AT5G57170.2, AT3G51660.1; evidence: computational
